Suh2004_KCNQ_Regulation (BioModels BIOMD0000000081)

Organism: Homo sapiens
Publication: PMID 15173220
Annotated as: GO:0007207, GO:0006629, KEGG map04020, KEGG map04070

The model reproduces FIG 11A and FIG 11B of the paper. However, please note that FIG 11B is a plot of normalised amounts versus time. The "stoichiometry" field has been used to convert fluxes from membrane species to volume species. The value of 0.0009967 is a product of (Surface to Volume_M*(1/Avagadro's number)*1E21. 0.6 is the surface to volume ratio of the plasma membrane, 1E21 is required for a unit surface to volume ratio and the Avagadro's number is present in the denominator to convert molecules to moles. The model was successfully tested using MathSBML and SBML ODESolver.
All the kinetic laws have the unit items per second , which requires the one reaction taking place in the cytoplasm - IP3Phosphatase - to include an explicit conversion factor both in the kinetic law and the stoichiometry of IP3_C . The kinetic law is multiplied and the stoichiometry divided by the number of molecules per micro-mole. This conversion factor is only required for correct units and can be replaced by 1, if it should lead to numerical problems.

Compartments: Extracellular (size 1) GO:0005576; Membrane (size 1) GO:0005886; Cytoplasm (size 1) GO:0005737

Species
- GTPgS_C [Cytoplasm]: initial 0; KEGG C01806; CHEBI:5235
- KCNQsites_M [Membrane]: initial 6.7; UniProt O88944 Kcnq3; UniProt O43526 KCNQ2
- PIP2_M [Membrane]: initial 5000; CHEBI:18348; KEGG C04637
- GGDPbS_M [Membrane]: initial 0; CHEBI:38309; GO:0005834
- Mg2_C [Cytoplasm]: initial 2100; fixed; CHEBI:25107; KEGG C00305
- ATP_C [Cytoplasm]: initial 3000; KEGG C00002; CHEBI:15422
- oxoM_EX [Extracellular]: initial 0; CHEBI:38322
- GDPbS_C [Cytoplasm]: initial 0; CHEBI:38309
- GGTPMg_M [Membrane]: initial 0.1; KEGG C00044; KEGG C00305; GO:0005834; CHEBI:18420; CHEBI:15996; CHEBI:25107
- GDP_C [Cytoplasm]: initial 0; KEGG C00035; CHEBI:17552
- GTP_C [Cytoplasm]: initial 95.5391; fixed; CHEBI:15996; KEGG C00044
- GGDPAIF4Mg_M [Membrane]: symbol GGDPAlF4Mg_M; initial 0; UniProt P29992 GNA11; KEGG C00305; KEGG C00035; CHEBI:30111; CHEBI:25107; CHEBI:17552
- IP3_C [Cytoplasm]: symbol ip3_C; initial 0.48; CHEBI:16595; KEGG C01245
- AIF4_C [Cytoplasm]: symbol AlF4_C; initial 0; CHEBI:30111
- G_M [Membrane]: initial 0.065; GO:0005834
- GGTP_M [Membrane]: initial 0.048; GO:0005834; CHEBI:15996; KEGG C00044
- GGDPAIF4_M [Membrane]: symbol GGDPAlF4_M; initial 0; KEGG C00035; GO:0005834; CHEBI:17552; CHEBI:30111
- GGTPgS_M [Membrane]: initial 0; GO:0005834; CHEBI:43000; CHEBI:5235; KEGG C01806
- PI_M [Membrane]: initial 200000; CHEBI:16749; KEGG C01194
- PIP_M [Membrane]: initial 1150; CHEBI:17526; KEGG C01277
- PIP2xKCNQ_M [Membrane]: initial 33.3; UniProt O88944 Kcnq3; CHEBI:18348; KEGG C04637; UniProt O43526 KCNQ2
- GGTPgSMg_M [Membrane]: initial 0; KEGG C00305; CHEBI:5235; CHEBI:25107; KEGG C01806; GO:0005834; CHEBI:18420
- GGDP_M [Membrane]: initial 200; GO:0005834; CHEBI:17552; KEGG C00035

Reactions
1. PIP5kinase: 0.0009967 ATP_C [Cytoplasm] + PIP_M [Membrane] <=> PIP2_M [Membrane]
   rate = Function_for_PIP5kinase(ATPSat300, MgSat20, PIP_M, kPIP5Kinase)
   with kPIP5Kinase = 0.06
   KEGG R03469, EC 2.7.1.68, GO:0016308
2. IP3Phosphatase: 1.66611e-18 IP3_C [Cytoplasm] => (nothing)
   rate = Cytoplasm * Function_for_IP3Phosphatase(NA_micro, ip3_C, kIP3ase)
   with kIP3ase = 0.3
   KEGG R03394, EC 3.1.3.56, GO:0004445
3. PIP2binding: KCNQsites_M [Membrane] + PIP2_M [Membrane] <=> PIP2xKCNQ_M [Membrane]
   rate = M * Function_for_PIP2binding(KCNQsites_M, PIP2_M, PIP2xKCNQ_M, kPIP2off, kPIP2on)
   with kPIP2off = 0.25, kPIP2on = 0.00025
   GO:0005267, GO:0005546
4. MgonGGTPgS: GGTPgS_M [Membrane] <=> GGTPgSMg_M [Membrane]
   modifier: Mg2_C [Cytoplasm] (raises the rate)
   rate = Function_for_MgonGGTPgS(GGTPgS_M, M, Mg2_C, kMg2onGTPgS)
   with kMg2onGTPgS = 0.002
   GO:0031684
5. GGTPase: GGTPMg_M [Membrane] <=> GGDP_M [Membrane]
   rate = M * Function_for_GGTPase(GGTPMg_M, MgSat10, kGGTPase)
   with kGGTPase = 1.8
   GO:0003924
6. GTPon: G_M [Membrane] <=> GGTP_M [Membrane]
   modifier: GTP_C [Cytoplasm] (raises the rate)
   rate = Function_for_GTPon(GGTP_M, GTP_C, G_M, M, kGTPoff, kGTPon)
   with kGTPoff = 0.08, kGTPon = 0.45
   GO:0031684
7. GTPgSon: 0.0009967 GTPgS_C [Cytoplasm] + G_M [Membrane] <=> GGTPgS_M [Membrane]
   rate = Function_for_GTPgSon(GGTPgS_M, GTPgS_C, G_M, M, kGTPgSoff, kGTPgSon)
   with kGTPgSoff = 0.005, kGTPgSon = 0.006
   GO:0031684
8. GDPbSon: G_M [Membrane] + 0.0009967 GDPbS_C [Cytoplasm] <=> GGDPbS_M [Membrane]
   rate = Function_for_GDPbSon(GDPbS_C, GGDPbS_M, G_M, M, OxoSat, kGDPbSon, kGGDPbSoff)
   with kGDPbSon = 0.28, kGGDPbSoff = 0.1
   GO:0031684
9. MgGTPon: GGTP_M [Membrane] <=> GGTPMg_M [Membrane]
   modifier: Mg2_C [Cytoplasm] (raises the rate)
   rate = Function_for_MgGTPon(GGTP_M, M, Mg2_C, kMg2onGTP)
   with kMg2onGTP = 0.003
   GO:0031684
10. GDPdissoc: GGDP_M [Membrane] <=> 0.0009967 GDP_C [Cytoplasm] + G_M [Membrane]
   modifier: oxoM_EX [Extracellular] (raises the rate)
   rate = Function_for_GDPdissoc(GDP_C, GGDP_M, G_M, M, OxoSat, TonicAct, kGDPoff, kGDPon)
   with TonicAct = 0.002, kGDPoff = 0.5, kGDPon = 0.003
   GO:0031684
11. PIP2_5Pase: PIP2_M [Membrane] <=> PIP_M [Membrane]
   rate = M * Function_for_PIP2_5Pase(MgSat20, PIP2_M, kPIP2Pase)
   with kPIP2Pase = 0.005
   KEGG R04404, EC 3.1.3.36, GO:0004439
12. PLC: PIP2_M [Membrane] <=> 0.0009967 IP3_C [Cytoplasm]
   rate = Function_for_PLC(M, PIP2_M, PLCspont, fGactive, kPLC)
   with PLCspont = 0.00075, kPLC = 4.8
   KEGG R03435, EC 3.1.4.11, GO:0004435, GO:0007200
13. AIF4on: 0.0009967 AIF4_C [Cytoplasm] + GGDP_M [Membrane] <=> GGDPAIF4_M [Membrane]
   rate = Function_for_AIF4on(AlF4_C, GGDPAlF4_M, GGDP_M, M, kAlF4off, kAlF4on)
   with kAlF4off = 0.005, kAlF4on = 7e-06
   GO:0031684
14. PI4Kinase: 0.0009967 ATP_C [Cytoplasm] + PI_M [Membrane] <=> PIP_M [Membrane]
   rate = Function_for_PI4Kinase(ATPSat1000, M, MgSat20, PI_M, kPI4Kinase)
   with kPI4Kinase = 0.0001
   KEGG R03361, EC 2.7.1.67, GO:0004430
15. MgonGDPAIF4: GGDPAIF4_M [Membrane] <=> GGDPAIF4Mg_M [Membrane]
   modifier: Mg2_C [Cytoplasm] (raises the rate)
   rate = Function_for_MgonGDPAIF4(GGDPAlF4_M, M, Mg2_C, kMgonAlF4)
   with kMgonAlF4 = 0.002
   GO:0031684

Rules and equations
- MgSat10 = 0.2 + 0.8 * 1 * 1 / (1 + KMgGTPase * 1 / Mg2_C)
- I_KCNQ = 1.33 * (0.025 * PIP2xKCNQ_M)^nHill
- ATPSat300 = 1 * 1 / (1 + 300 * 1 / (0.5 + ATP_C))
- GTP_C = 100 - 50 * exp(-0.00833333 * (290 + time))
- ATPSat1000 = 1 * 1 / (1 + 1000 * 1 / (0.5 + ATP_C))
- fGactive = (GGTPMg_M + GGTPgSMg_M + GGDPAlF4Mg_M) / 200
- OxoSat = 1 * 1 / (1 + Koxom * 1 / (1e-05 + oxoM_EX))
- MgSat20 = 1 * 1 / (1 + 20 * 1 / Mg2_C)
- Gactive = GGTPMg_M + GGTPgSMg_M + GGDPAlF4Mg_M

Functions
- Function_for_PIP2_5Pase(MgSat20, PIP2_M, kPIP2Pase) = MgSat20 * kPIP2Pase * PIP2_M
- Function_for_MgonGDPAIF4(GGDPAlF4_M, M, Mg2_C, kMgonAlF4) = kMgonAlF4 * GGDPAlF4_M * Mg2_C * M
- Function_for_MgGTPon(GGTP_M, M, Mg2_C, kMg2onGTP) = kMg2onGTP * GGTP_M * Mg2_C * M
- Function_for_PI4Kinase(ATPSat1000, M, MgSat20, PI_M, kPI4Kinase) = (0.2 + 0.8 * MgSat20) * kPI4Kinase * PI_M * ATPSat1000 * M
- Function_for_PIP2binding(KCNQsites_M, PIP2_M, PIP2xKCNQ_M, kPIP2off, kPIP2on) = kPIP2on * KCNQsites_M * PIP2_M + -kPIP2off * PIP2xKCNQ_M
- Function_for_IP3Phosphatase(NA_micro, ip3_C, kIP3ase) = ip3_C * kIP3ase * NA_micro
- Function_for_PLC(M, PIP2_M, PLCspont, fGactive, kPLC) = kPLC * (fGactive + PLCspont) * PIP2_M * M
- Function_for_AIF4on(AlF4_C, GGDPAlF4_M, GGDP_M, M, kAlF4off, kAlF4on) = (kAlF4on * AlF4_C * GGDP_M + -kAlF4off * GGDPAlF4_M) * M
- Function_for_GGTPase(GGTPMg_M, MgSat10, kGGTPase) = kGGTPase * MgSat10 * GGTPMg_M
- Function_for_PIP5kinase(ATPSat300, MgSat20, PIP_M, kPIP5Kinase) = (0.2 + 0.8 * MgSat20) * kPIP5Kinase * PIP_M * ATPSat300
- Function_for_GDPdissoc(GDP_C, GGDP_M, G_M, M, OxoSat, TonicAct, kGDPoff, kGDPon) = (kGDPoff * GGDP_M * (OxoSat + TonicAct) + -kGDPon * GDP_C * G_M) * M
- Function_for_GTPon(GGTP_M, GTP_C, G_M, M, kGTPoff, kGTPon) = (kGTPon * G_M * GTP_C + -kGTPoff * GGTP_M) * M
- Function_for_GTPgSon(GGTPgS_M, GTPgS_C, G_M, M, kGTPgSoff, kGTPgSon) = (kGTPgSon * G_M * GTPgS_C + -kGTPgSoff * GGTPgS_M) * M
- Function_for_GDPbSon(GDPbS_C, GGDPbS_M, G_M, M, OxoSat, kGDPbSon, kGGDPbSoff) = (kGDPbSon * G_M * GDPbS_C + -kGGDPbSoff * (1 + 20 * OxoSat) * GGDPbS_M) * M
- Function_for_MgonGGTPgS(GGTPgS_M, M, Mg2_C, kMg2onGTPgS) = kMg2onGTPgS * GGTPgS_M * Mg2_C * M

Parameters
KMgGTPase = 10 µmol/l; Koxom = 8 µmol/l; nHill = 1.8 1; NA_micro (NA(micro)) = 6.022e+17 1/MAvogadro

Events
- event_0000001: when time >= 3, set oxoM_EX = 10
- event_0000002: when time >= 8, set oxoM_EX = 0